# Cetraxate hydrochloride (JP19/USAN)
KEGG drug D02266
Also called: Neuer (TN)

Properties
- Formula: C17H23NO4. HCl
- Exact mass: 341.1394
- Mol weight: 341.83

Efficacy
- Anti-ulcerative

Class
- Gastrointestinal agent
- DG01975  Agents for peptic ulcer
- DG02008  Gastric mucosal protectant

Classification
- Therapeutic category of drugs in Japan > 2  Agents affecting individual organs > 23  Digestive organ agents > 232  Peptic ulcer agents > 2329  Others
- Classification of Japanese OTC drugs > Agents for digestive organs > 10 Antacids
- Risk category of Japanese OTC drugs > Third-class OTC drugs > Inorganic and organic chemicals > Cetraxate
- Drug groups > Gastrointestinal agent > DG01975  Agents for peptic ulcer > DG02008  Gastric mucosal protectant > DG01870  Cetraxate
- Drugs listed in the Japanese Pharmacopoeia > Chemicals
- Rx-to-OTC switch list in Japan [br08314.html]

Comment
- Therapeutic category: 2329
- Chemical structure group: DG01870
- Product (DG01870): D02266<JP>

Cross-references
- CAS: 27724-96-5
- PubChem: 7849325
- LigandBox: D02266
- J-GLOBAL: J363.296B
